A compound

Properties
* Formula: C9H10O4
* Exact mass: 182.0579
* Mol weight: 182.17

Reactions
* this compound + NAD+ + H2O <=> 3-Methoxy-4-hydroxymandelate + NADH + H+ (R04891, EC 1.2.1.5)
* this compound + NADP+ + H2O <=> 3-Methoxy-4-hydroxymandelate + NADPH + H+ (R04892, EC 1.2.1.5)
* L-Normetanephrine + H2O + Oxygen <=> this compound + Ammonia + Hydrogen peroxide (R04893, EC 1.4.3.4)
* L-Metanephrine + H2O + Oxygen <=> this compound + Hydrogen peroxide + Methylamine (R04894, EC 1.4.3.4)

Pathways
* Tyrosine metabolism (map00350)
* Metabolic pathways (map01100)

Networks
* Neuroactive ligand signaling (nt06544)

The compound described above: 3-Methoxy-4-hydroxyphenylglycolaldehyde
KEGG compound C05583

Cross-references
* PubChem: 7909
* ChEBI: 27932
* J-GLOBAL: J2.370.679B
